Caption: Synthesis and function of maresins (MaRs) and macrophages. (A) MaRs and MaR conjugates in tissue regeneration (MCTRs) biosynthesis. Human macrophage 12-LOX converts DHA to the 13S,14S-epoxy-maresin intermediate and hydrolase or soluble epoxide hydrolase is converted to MaR1 and MaR2, respectively. The MCTR biosynthetic pathway is initiated by lipoxygenation of 14S-HpDHA, converted by lipoxygenase activity to the 13S,14S-epoxy-maresin intermediate. MCTR1 is catalyzed by glutathione s-transferase mu4 (GSTM4) and/or leukotriene C4 synthase (LTC4S). MCTR1 is converted by gamma-glutamyl transferase (GGT) to MCTR2, which then acts as a substrate for conversion by dipeptidase (DPEP) to MCTR3. (B) M1 and M2 polarization of macrophages. Bone marrow-derived macrophages differentiate into mononuclear cells and gradually become mature macrophages that can be released into circulation. IFN-γ, TNF-α, and LPS stimulate macrophages into M1, IL-4 and IL-13 into M2a, IC and TLR into M2b, and IL-10 into M2c; A2AR agonist stimulates them into M2d. M1 macrophages induce a proinflammatory response, whereas M2 macrophages induce an anti-inflammatory response. M1 macrophages can also differentiate into M2 macrophages through local cues. The M1 phenotype is proinflammatory, phagocytic, and bactericidal, while the M2 macrophages act to switch off inflammation. IFN-γ: interferon gamma; TNF-α: tumor necrosis factor alpha; LPS: lipopolysaccharides; IC: immune complexes; TLR: toll-like receptor; A2AR: adenosine A2A receptor; IL: interleukin; IL-1R: IL-1 receptor.
Paper: The Role of Maresins in Inflammatory Pain: Function of Macrophages in Wound Regeneration. Sung-Min Hwang, et al. Int J Mol Sci. 2019 Dec;20(23):5849. PMC6928948, F3
Pathway figure: Synthesis and function of maresins (MaRs) and macrophages
